Kaurenic acid (cpd08672) in ModelSEED biochemistry

formula C20H29O2, charge -1, mass 301.0; SMILES C=C1C[C@@]23CC[C@H]4[C@@](C)(CCC[C@@]4(C)C(=O)[O-])[C@@H]2CC[C@@H]1C3; InChIKey NIKHGUQULKYIGE-OTCXFQBHSA-M

Synonyms: (-)-Kaur-16-en-19-oic acid; ent-kaur-16-en-19-oate; Kaur-16-en-18-oic acid; Kaurenoic acid; ent-Kaur-16(17)-en-19-oic acid; ent-Kaur-16-en-19-oate; ent-Kaur-16-en-19-oic acid; ent-Kaurenoic acid

KEGG C11874; MetaCyc CPD1F-132; ChEBI 57297

Formed in:
- NADPH + O2 + Kaurenal => H2O + NADP + Kaurenic acid (rxn04167, EC 1.14.13.78)
- 3 NADPH + 3 O2 + 2 H+ + ent-Kaurene => 4 H2O + 3 NADP + Kaurenic acid (rxn23455, EC 1.14.13.78)
- O2 + Kaurenal + Reduced flavin <=> H2O + 2 H+ + Kaurenic acid + Flavin (rxn41106)
- 3 O2 + ent-Kaurene + 3 Reduced flavin <=> 4 H2O + 4 H+ + Kaurenic acid + 3 Flavin (rxn47614, EC 1.14.14.86)
- O2 + ent-kaur-16-en-19-al + reduced [NADPH--hemoprotein reductase] <=> H2O + 2 H+ + Kaurenic acid + oxidized [NADPH--hemoprotein reductase] (rxn48654)
- 3 O2 + ent-Kaurene + 3 reduced [NADPH--hemoprotein reductase] <=> 4 H2O + 4 H+ + Kaurenic acid + 3 oxidized [NADPH--hemoprotein reductase] (rxn50063)
- 3 O2 + 5 H+ + ent-Kaurene + 6 reduced [2Fe-2S]-[ferredoxin] <=> 4 H2O + Kaurenic acid + 6 oxidized [2Fe-2S]-[ferredoxin] (rxn55073)
- O2 + H+ + ent-kaur-16-en-19-al + 2 reduced [2Fe-2S]-[ferredoxin] <=> H2O + Kaurenic acid + 2 oxidized [2Fe-2S]-[ferredoxin] (rxn55076)
Consumed in:
- NADPH + O2 + H+ + Kaurenic acid => H2O + NADP + (-)-Kaur-16-en-7beta-ol-19-oic acid (rxn04168, EC 1.14.13.79)
- 3 NADPH + 3 O2 + 2 H+ + Kaurenic acid => 4 H2O + 3 NADP + Gibberellin A12 (rxn23454, EC 1.14.13.79)
- NADPH + O2 + Kaurenic acid <=> NADP + (-)-Kaur-16-en-7beta-ol-19-oic acid (rxn30559, EC 1.14.13.79-)
- O2 + Kaurenic acid + Reduced flavin <=> H2O + H+ + (-)-Kaur-16-en-7beta-ol-19-oic acid + Flavin (rxn45411)
- NADPH + O2 + H+ + Kaurenic acid => H2O + NADP + (14alpha)-13-hydroxykaur-16-en-18-oic-acid (rxn47024)
- 3 O2 + Kaurenic acid + 3 Reduced flavin <=> 4 H2O + 4 H+ + Gibberellin A12 + 3 Flavin (rxn47102, EC 1.14.14.107)
- 2 O2 + 4 H+ + Kaurenic acid + 4 reduced [2Fe-2S]-[ferredoxin] <=> 3 H2O + Gibberellin A12 aldehyde + 4 oxidized [2Fe-2S]-[ferredoxin] (rxn48868)
- O2 + Kaurenic acid + reduced [NADPH--hemoprotein reductase] <=> H2O + H+ + (-)-Kaur-16-en-7beta-ol-19-oic acid + oxidized [NADPH--hemoprotein reductase] (rxn49268)
- 3 O2 + Kaurenic acid + 3 reduced [NADPH--hemoprotein reductase] <=> 4 H2O + 4 H+ + Gibberellin A12 + 3 oxidized [NADPH--hemoprotein reductase] (rxn50154)
- O2 + 2 H+ + Kaurenic acid + 2 reduced [2Fe-2S]-[ferredoxin] <=> H2O + (-)-Kaur-16-en-7beta-ol-19-oic acid + 2 oxidized [2Fe-2S]-[ferredoxin] (rxn55077)
- O2 + Kaurenic acid + Reduced flavin <=> H2O + H+ + Flavin + (14alpha)-13-hydroxykaur-16-en-18-oic-acid (rxn59986)